# IFITMs
Type: protein family
Organism: Homo sapiens
Identifier: SIGNOR-PF49
Members: IFITM5, IFITM1, IFITM3, IFITM2

Targets:
- IFITMs (protein family) down-regulates the activity of S (Spike glycoprotein, Severe acute respiratory syndrome-related coronavirus) (indirect). PMID 29263263